(+)-Camphor degradation pathway (EAWAG Biocatalysis/Biodegradation Database)

(+)-Camphor Degradation Pathway Map
Camphor exists in two enantiomers, but the (+)-isomer is more widely distributed. The bicyclic monoterpene ketone (+)-camphor is one of the major components in the leaves of common sage. Camphor and other terpenoid compounds do not accumulate in the environment due to their ready metabolism by many soil bacteria. The best studied reactions of this type are the early steps of the (+)-camphor degradation pathway which require the cytochrome P-450cam hydroxylase operon (camDCAB) on the CAM plasmid of Pseudomonas putida ATCC 17453. Reactions for the partial oxidation of (+)-camphor have been shown to proceed by an initial hydroxylation at carbon 5, followed by dehydrogenation to form 2,5-diketocamphane. Subsequent ring oxidation by a 1,2-monooxygenase, results in the formation of a 5-oxo-1,2-campholide (Jones et al., 1993). This 5-oxo-1,2-campholide may be unstable and undergo spontaneous cleavage to form 2-oxo-delta3-4,5,5-trimethylcyclopentenylacetate. The synthesis of 2-oxo-delta3-4,5,5-trimethylcyclopentenylacetyl-CoA was detected when an extract of (+)-camphor-grown Pseudomonas putida was incubated with 2-oxo-delta3-4,5,5-trimethylcyclopentenylacetate, CoA, ATP, and CoA ester synthetase (Ougham et al., 1983). The involvement of 2-oxo-delta3-4,5,5-trimethyl-cyclopentenylacetyl-CoA 1,2-monooxygenase was not experimentally established but it is suggested by the accumulation of the delta-lactone of 5-hydroxy-3,4,4-trimethyl-delta2-pimelyate from 2-oxo-delta3 -4,5,5-trimethylcyclopentenylacetate. The further metabolism of the ring cleavage remains to be elucidated.
Organisms known to start this pathway: Pseudomonas putida ATCC 17453.

Reactions in order from the starting compound:
1. camphor 5-monooxygenase (EC 1.14.15.1): (+)-Camphor + NADH + H+ + O2 => 5-exo-Hydroxycamphor + NAD+ + H2O; rule bt0267: (+)-Camphor derivative to 5-exo-Hydroxycamphor derivative; reference: Poulos TL, Raag R. FASEB J (1992) 6(2): 674-9.
2. 5-exo-hydroxycamphor dehydrogenase (EC 1.1.1.327): 5-exo-Hydroxycamphor + NAD+ => 2,5-Diketocamphane + NADH + H+; rule bt0002: secondary Alcohol to Ketone; reference: Jones KH, Smith RT, Trudgill PW. J Gen Microbiol (1993) 139(4): 797-805.
3. 2,5-diketocamphane 1,2-monooxygenase (EC 1.14.13.162): 2,5-Diketocamphane + NADH + H+ + O2 => 2-Oxo-delta3-4,5,5-trimethylcyclopentenylacetate + NAD+ + H2O; via [5-Oxo-1,2-campholide]; rule bt0071: cyclic Ketone to cyclic Ester; rule bt0271: 5-Oxo-1,2-campholide to 2-Oxo-4,5,5-trimethylcyclopenenylacetate derivative; reference: Jones KH, Smith RT, Trudgill PW. J Gen Microbiol (1993) 139(4): 797-805.
4. 2-oxo-delta3-4,5,5-trimethylcyclopentenylacetyl-CoA synthetase (EC 6.2.1.38): 2-Oxo-delta3-4,5,5-trimethylcyclopentenylacetate + ATP + CoA => 2-Oxo-delta3-4,5,5-trimethylcyclopentenylacetyl-CoA + AMP + PPi; reference: Ougham HJ, Taylor DG, Trudgill PW. J Bacteriol (1983) 153(1): 140-52.
5. 2-oxo-delta3-4,5,5-trimethylcyclopentenylacetyl-CoA 1,2-monooxygenase (EC 1.14.13.160): 2-Oxo-delta3-4,5,5-trimethylcyclopentenylacetyl-CoA + NADH + H+ + O2 => delta2,5-3,4,4-Trimethylpimelyl-CoA + NAD+ + H2O; via [5-Hydroxy-3,4,4-trimethyl-delta2-pimelyl-CoA-delta-lactone]; rule bt0071: cyclic Ketone to cyclic Ester; rule bt0288: 5-Hydroxy-3,4,4-trimethyl-delta2-pimelyl-CoA-delta-lactone to delta2,5-3,4,4-Trimethylpimelyl-CoA derivative; reference: Ougham HJ, Taylor DG, Trudgill PW. J Bacteriol (1983) 153(1): 140-52.
6. no enzyme named: delta2,5-3,4,4-Trimethylpimelyl-CoA => Acetyl-CoA + Isobutyryl-CoA; reference: Ougham HJ, Taylor DG, Trudgill PW. J Bacteriol (1983) 153(1): 140-52.

Text map:
                     (+)-Camphor
            Pseudomonas putida ATCC 17453
                          |
                          |
                          |
                          | camphor 5-monooxygenase
                          |
                          |
                          v
                5-exo-Hydroxycamphor
                          |
                          |
                          | 5-exo-hydroxycamphor
                          | dehydrogenase
                          |
                          |
                          v
                 2,5-Diketocamphane
                          |
                          |
                          | 2,5-diketocamphane
                          | 1,2-monooxygenase
                          |
                          |
                          v
               [5-Oxo-1,2-campholide]
                          |
                          |
                          | spontaneous
                          | reaction
                          |
                          |
                          v
            2-Oxo-delta3-4,5,5-trimethyl-
                cyclopentenylacetate
                          |
                          |
                          | 2-oxo-delta3-4,5,5-trimethyl-
                          | cyclopentenylacetyl-CoA synthetase
                          |
                          |
                          v
            2-Oxo-delta3-4,5,5-trimethyl-
               cyclopentenylacetyl-CoA
                          |
                          |
                          | 2-oxo-delta3-4,5,5-trimethyl-
                          | cyclopentenylacetyl-CoA
                          | 1,2-monooxygenase
                          |
                          v
             [5-Hydroxy-3,4,4-trimethyl-
          delta2-pimelyl-CoA-delta-lactone]
                          |
                          |
                          | spontaneous
                          | reaction
                          |
                          |
                          v
                 delta2,5-3,4,4-Tri-
                  methylpimelyl-CoA
                          |
                          |
                          |
                          v A
                          |
                          |
                          |
                          v
            Isobutyryl-CoA  +  Acetyl-CoA
                  |                |
                  |                |
                  |                |
                  |                |
                  v                v
             Intermediary     Intermediary
              Metabolism       Metabolism
                (KEGG)           (KEGG)